MNXR166770: zeaxanthin epoxidase

Reaction: 4 oxidized [2Fe-2S]-[ferredoxin] + all-trans-violaxanthin + 2 H2O = 4 reduced [2Fe-2S]-[ferredoxin] + all-trans-zeaxanthin + 2 O2
Not balanced or not checked.
Compounds:
- oxidized [2Fe-2S]-[ferredoxin] (MNXM1089881; rheaG:10000)
- all-trans-violaxanthin (MNXM738452; chebi:35288), C40H56O4, charge 0, SMILES CC(/C=C/C=C(C)/C=C/[C@@]12O[C@]1(C)C[C@@H](O)CC2(C)C)=C\C=C\C=C(C)\C=C\C=C(C)\C=C\[C@@]12O[C@]1(C)C[C@@H](O)CC2(C)C
- H2O (WATER; mnx:WATER), H2O, charge 0, SMILES [H]O[H]
- reduced [2Fe-2S]-[ferredoxin] (MNXM1089882; rheaG:10001)
- all-trans-zeaxanthin (MNXM1364630; chebi:27547), C40H56O2, charge 0, SMILES CC1=C(/C=C/C(C)=C/C=C/C(C)=C/C=C/C=C(C)/C=C/C=C(C)/C=C/C2=C(C)C[C@@H](O)CC2(C)C)C(C)(C)C[C@H](O)C1
- O2 (MNXM735438; chebi:15379), O2, charge 0, SMILES O=O
EC numbers: 1.14.15.21 (zeaxanthin epoxidase)

The same reaction in each source database:
- Rhea 32443: all-trans-zeaxanthin + 4 reduced [2Fe-2S]-[ferredoxin] + 2 O2 + 4 H(+) = all-trans-violaxanthin + 4 oxidized [2Fe-2S]-[ferredoxin] + 2 H2O
